fruR regulon
Bacillus subtilis 168, SubtiWiki

transcription repressor

Regulator gene: transcriptional regulator (DeoR family)
Function: regulation of fructose utilization
Locus: BSU_14380

Repressed targets (3):
Operon fruR-fruK-fruA
  - fruR (BSU_14380), transcription repressor
  - fruK (BSU_14390), fructose-1-phosphate kinase
  - fruA (BSU_14400), fructose-specific PTS, EIIABC
